Bacampicillin (INN)
KEGG drug D07487
Also called: Penglobe (TN)

[Properties]
- Formula: C21H27N3O7S
- Exact mass: 465.1570
- Mol weight: 465.52

[Efficacy]
- Antibacterial, Cell wall biosynthesis inhibitor

[Targets]
- penicillin binding protein

[Pathways of the targets]
- Peptidoglycan biosynthesis (ko00550)

[Class]
- Antibacterial
- DG01710  beta-Lactam antibiotic
- DG01713  Penicillin skeleton group
- DG01480  Penicillin
- DG01780  Extended spectrum penicillin

[Classification]
- Anatomical Therapeutic Chemical (ATC) classification > J ANTIINFECTIVES FOR SYSTEMIC USE > J01 ANTIBACTERIALS FOR SYSTEMIC USE > J01C BETA-LACTAM ANTIBACTERIALS, PENICILLINS > J01CA Penicillins with extended spectrum > J01CA06 Bacampicillin
- Drug groups > Antibacterial > DG01710  beta-Lactam antibiotic > DG01713  Penicillin skeleton group > DG01480  Penicillin > DG00522  Bacampicillin
- Drug groups > Antibacterial > DG01780  Extended spectrum penicillin > DG00522  Bacampicillin
- Antimicrobials > Antibacterials > Cell wall biosynthesis inhibitor, beta-lactam > Extended spectrum penicillin
- Prodrugs [br08324.html]

[Comment]
- Active form of prodrug: Ampicillin
- Same as: C08122
- ATC code: J01CA06
- Chemical structure group: DG00522
- Product (DG00522): D00927<JP>

[Cross-references]
- CAS: 50972-17-3
- PubChem: 51091812
- ChEBI: 2968
- LigandBox: D07487
- J-GLOBAL: J14.626I
